HES3 (Homo sapiens): relations recorded in Comparative Toxicogenomics Database
Gene-to-gene relations here were derived automatically, often by joining two papers through a shared chemical. They need not mean that one gene acts on the other.

HES3 has its expression controlled by BDNF [PMID 33713149]; GDNF [PMID 33713149]; TGFB3 [PMID 33713149].
HES3 is affected by 3',5'-cyclic AMP [PMID 33713149]; 3,3',5,5'-tetrabromobisphenol A [PMID 31326446]; L-ascorbic acid [PMID 33713149]; N-methyl-4-phenylpyridinium [PMID 24810058]; Tetrachlorobisphenol A [PMID 31326446]; benzo[a]pyrene [PMID 27901495]; cadmium atom [PMID 24376830]; decabromodiphenyl ether [PMID 31326446]; ethylparaben [PMID 37690743].